A drug group

[Class]
- Cardiovascular agent
- DG01657  Nitrovasodilator

Name of this drug group: Isosorbide nitrate
KEGG drug group DG01270

[Members]
- D00516  Isosorbide dinitrate (JP19/USP/INN)  <JP/US>
- D00630  Isosorbide mononitrate (JP19/USP/INN)  <JP/US>
